A pathway curated in 6 organisms.

Sub-pathway: acetyl phosphate and sulfite from taurine
Step 1 of 2:
- Taurine--pyruvate aminotransferase (EC 2.6.1.77), 1 protein: taurine + pyruvate = sulfoacetaldehyde + L-alanine
Step 2 of 2:
- Sulfoacetaldehyde acetyltransferase (EC 2.3.3.15), 4 proteins: acetyl phosphate + sulfite + H(+) = sulfoacetaldehyde + phosphate
- Probable sulfoacetaldehyde acetyltransferase (EC 2.3.3.15), 1 protein: acetyl phosphate + sulfite + H(+) = sulfoacetaldehyde + phosphate

Sub-pathway: aminoacetaldehyde and sulfite from taurine
Step 1 of 1:
- Alpha-ketoglutarate-dependent taurine dioxygenase (EC 1.14.11.17), 1 protein: taurine + 2-oxoglutarate + O2 = aminoacetaldehyde + sulfite + succinate + CO2 + H(+)

Pathway: taurine degradation via aerobic pathway (organosulfur degradation).
